double-stranded DNA
Type: chemical
Organism: Homo sapiens
Identifier: CHEBI:4705

Targets:
- double-stranded DNA (chemical) is a component of BRCA1-C complex (complex). PMID 25400280